# UDP-N-acetyl-D-glucosamine + Tn antigen <=> UDP + G00031
KEGG reaction R05910

Equation:
UDP-N-acetyl-D-glucosamine + Tn antigen <=> UDP + G00031

Pathways:
* Mucin type O-glycan biosynthesis (map00512)
* Metabolic pathways (map01100)

Modules:
* O-glycan biosynthesis, mucin type core (M00056)

Enzymes:
* beta-1,3-galactosyl-O-glycosyl-glycoprotein beta-1,6-N-acetylglucosaminyltransferase (EC 2.4.1.102)
* acetylgalactosaminyl-O-glycosyl-glycoprotein beta-1,6-N-acetylglucosaminyltransferase (EC 2.4.1.148)

Orthologs:
* beta-1,3-galactosyl-O-glycosyl-glycoprotein beta-1,6-N-acetylglucosaminyltransferase (GCNT1, K00727): human GCNT1
